MNXR134676: reaction in the MetaNetX namespace

Reaction: daidzein + H(+) + H2O = (2S)-naringenin
Mass and charge balanced.
Compounds:
- daidzein (MNXM1227; chebi:77764), C15H9O4, charge -1, SMILES O=C1C(C2=CC=C(O)C=C2)=COC2=C1C=CC([O-])=C2
- H(+) (MNXM1; mnx:PROTON), H, charge 1, SMILES [H+]
- H2O (WATER; mnx:WATER), H2O, charge 0, SMILES [H]O[H]
- (2S)-naringenin (MNXM738152; chebi:17846), C15H12O5, charge 0, SMILES O=C1C[C@@H](C2=CC=C(O)C=C2)OC2=CC(O)=CC(O)=C12

The same reaction in each source database:
- ModelSEED rxn04407: Naringenin = H2O + H+ + Daidzein
